A compound

Properties
- Formula: C5H14NO
- Exact mass: 104.1075
- Mol weight: 104.17

Reactions
- ATP + this compound <=> ADP + Choline phosphate (R01021, EC 2.7.1.32)
- this compound + Oxygen <=> Betaine aldehyde + Hydrogen peroxide (R01022, EC 1.1.3.17)
- Acetyl-CoA + this compound <=> CoA + Acetylcholine (R01023, EC 2.3.1.6)
- this compound + Acceptor <=> Betaine aldehyde + Reduced acceptor (R01025, EC 1.1.99.1)
- Acetylcholine + H2O <=> this compound + Acetate (R01026, EC 3.1.1.7, 3.1.1.8)
- 3'-Phosphoadenylyl sulfate + this compound <=> Adenosine 3',5'-bisphosphate + Choline sulfate (R01027, EC 2.8.2.6)
- Choline sulfate + H2O <=> this compound + Sulfate (R01028, EC 3.1.6.6)
- Acylcholine + H2O <=> this compound + Carboxylate (R01029, EC 3.1.1.8)
- sn-Glycero-3-phosphocholine + H2O <=> this compound + sn-Glycerol 3-phosphate (R01030, EC 3.1.4.2, 3.1.4.46)
- Phosphatidylcholine + H2O <=> Phosphatidate + this compound (R01310, EC 3.1.4.4)
- Sinapine + H2O <=> Sinapate + this compound (R02381, EC 3.1.1.49)
- Sphingomyelin + H2O <=> this compound + Ceramide 1-phosphate (R02542, EC 3.1.4.41)
- D-Glucose + Sinapine <=> 1-O-Sinapoyl-beta-D-glucose + this compound (R03075, EC 2.3.1.91)
- this compound + Oxygen + 2 Reduced ferredoxin + 2 H+ <=> Betaine aldehyde hydrate + H2O + 2 Oxidized ferredoxin (R05739, EC 1.14.15.7)
- CDP-diacylglycerol + this compound <=> CMP + Phosphatidylcholine (R05794, EC 2.7.8.24)
- Choline phosphate + H2O <=> this compound + Orthophosphate (R06871, EC 3.1.3.75)
- Phosphatidylcholine + L-Serine <=> Phosphatidylserine + this compound (R07377)
- O-1-Alk-1-enyl-2-acyl-sn-glycero-3-phosphoethanolamine + this compound <=> Plasmenylcholine + Ethanolamine (R07386, EC 2.6.-.-)
- this compound + Oxygen + 2 Reduced ferredoxin + 2 H+ <=> Betaine aldehyde + 2 H2O + 2 Oxidized ferredoxin (R07409, EC 1.14.15.7)
- this compound + 2 Oxygen + H2O <=> Betaine + 2 Hydrogen peroxide (R08212, EC 1.1.3.17)
- this compound + NAD+ <=> Betaine aldehyde + NADH + H+ (R08557, EC 1.1.1.1)
- this compound + NADP+ <=> Betaine aldehyde + NADPH + H+ (R08558, EC 1.1.1.1)
- this compound <=> Trimethylamine + Acetaldehyde + H+ (R10285, EC 4.3.99.4)

Pathways
- Glycine, serine and threonine metabolism (map00260)
- Teichoic acid biosynthesis (map00552)
- Glycerophospholipid metabolism (map00564)
- One carbon pool by folate (map00670)
- Metabolic pathways (map01100)
- ABC transporters (map02010)
- Neuroactive ligand signaling (map04082)
- Cholinergic synapse (map04725)
- Bile secretion (map04976)
- Folate transport and metabolism (map04981)
- Choline metabolism in cancer (map05231)

Modules
- Phosphatidylcholine (PC) biosynthesis, choline => PC (M00090)
- Betaine biosynthesis, choline => betaine (M00555)

Networks
- Neuroactive ligand signaling (nt06544)

Classification
- Pesticides > Pesticides > Plant growth regulators > Others
- Risk category of Japanese OTC drugs > Third-class OTC drugs > Inorganic and organic chemicals > this compound

Name of this compound: Choline
KEGG compound C00114
Also called: Bilineurine

Comment
- Same as: D07690

Cross-references
- CAS: 62-49-7
- PubChem: 3414
- ChEBI: 15354
- KNApSAcK: C00007298
- PDB-CCD: CHT[PDBj]
- J-GLOBAL: J4.822D
